3-Hydroxy-3-methylglutarate
KEGG compound C03761
Also called: 3-Hydorxy-3-methylglutaric acid; beta-Hydroxy-beta-methylglutaric acid; Dicrotalic acid; 3-Hydroxy-3-methylpentanedioic acid; Meglutol

[Properties]
* Formula: C6H10O5
* Exact mass: 162.0528
* Mol weight: 162.14

[Reactions]
* (S)-3-Hydroxy-3-methylglutaryl-CoA + H2O <=> CoA + 3-Hydroxy-3-methylglutarate (R02083, EC 3.1.2.5)
* Succinyl-CoA + 3-Hydroxy-3-methylglutarate <=> Succinate + (S)-3-Hydroxy-3-methylglutaryl-CoA (R02084, EC 2.8.3.13)

[Comment]
* Same as: D04897

[Cross-references]
* CAS: 503-49-1
* PubChem: 6518
* KNApSAcK: C00001187
* PDB-CCD: MAH[PDBj]
* NIKKAJI: J6.212J
